Reaction: 16,19-octacosadienal + NADPH = NADP(+) + octacosan-1-ol
Not balanced or not checked.
Compounds:
- 16,19-octacosadienal (MNXM33509; metacycM:CPD-8468), C28H52O, charge 0, SMILES CCCCCCCC/C=C/C/C=C/CCCCCCCCCCCCCCC=O
- NADPH (MNXM738702; chebi:57783), C21H26N7O17P3, charge -4, SMILES NC(=O)C1=CN([C@@H]2O[C@H](COP(=O)([O-])OP(=O)([O-])OC[C@H]3O[C@@H](N4C=NC5=C4N=CN=C5N)[C@H](OP(=O)([O-])[O-])[C@@H]3O)[C@@H](O)[C@H]2O)C=CC1
- NADP(+) (MNXM5; chebi:58349), C21H25N7O17P3, charge -3, SMILES NC(=O)C1=CC=C[N+]([C@@H]2O[C@H](COP(=O)([O-])OP(=O)([O-])OC[C@H]3O[C@@H](N4C=NC5=C4N=CN=C5N)[C@H](OP(=O)([O-])[O-])[C@@H]3O)[C@@H](O)[C@H]2O)=C1
- octacosan-1-ol (MNXM65274; chebi:28243), C28H58O, charge 0, SMILES CCCCCCCCCCCCCCCCCCCCCCCCCCCCO

The same reaction in each source database:
- ModelSEED: NADP + Octacosanol = NADPH + 5 H+ + 16,19-octacosadienal

Names: alcohol dehydrogenase [NAD(P)+]; ALCOHOL-DEHYDROGENASE-NADP+-RXN.c.metaexp.CPD-7872_CPD-8468_NADP_NADPH; alcohol dehydrogenase [NAD(P)]; alcohol:NAD(P)+ oxidoreductase; aldehyde reductase (NADPH/NADH); retinal reductase; alcohol dehydrogenase [NAD(P)(+)]
EC numbers: 1.1.1.71 (alcohol dehydrogenase [NAD(P)(+)])
Source identifiers: ModelSEED rxn36133
MetaNetX MNXR181462
